# Quinapril hydrochloride (JP18/USP)
KEGG drug D00459
Also called: Accupril (TN)

[Properties]
  Formula: C25H30N2O5. HCl
  Exact mass: 474.1922
  Mol weight: 474.97

[Efficacy]
  Antihypertensive, Angiotensin-converting enzyme inhibitor

[Diseases]
  Hypertension

[Targets]
  ACE (CD143)

[Pathways of the targets]
  Renin-angiotensin system (hsa04614)

[Class]
  Cardiovascular agent
  DG01925  Renin-angiotensin system inhibitor
  DG01501  Angiotensin-converting enzyme inhibitor
  DG03231  Antihypertensive
  DG01501  Angiotensin-converting enzyme inhibitor

[Products]
  QUINAPRIL (Aurobindo Pharma Limited), QUINAPRIL (BluePoint Laboratories), QUINAPRIL (Bryant Ranch Prepack), QUINAPRIL (Bryant Ranch Prepack), QUINAPRIL (Bryant Ranch Prepack), QUINAPRIL (Bryant Ranch Prepack), QUINAPRIL (Chartwell RX), QUINAPRIL (Cipla USA), QUINAPRIL (Lupin Pharmaceuticals), QUINAPRIL (Northwind Pharmaceuticals), QUINAPRIL (Proficient Rx LP), QUINAPRIL (Proficient Rx LP), QUINAPRIL (Proficient Rx LP), QUINAPRIL (Proficient Rx LP), QUINAPRIL (Solco Healthcare US)

[Classification]
  Anatomical Therapeutic Chemical (ATC) classification > C CARDIOVASCULAR SYSTEM > C09 AGENTS ACTING ON THE RENIN-ANGIOTENSIN SYSTEM > C09A ACE INHIBITORS, PLAIN > C09AA ACE inhibitors, plain > C09AA06 Quinapril
  USP drug classification > Cardiovascular Agents > Angiotensin-converting Enzyme (ACE) Inhibitors > Quinapril
  Drug groups > Cardiovascular agent > DG01925  Renin-angiotensin system inhibitor > DG01501  Angiotensin-converting enzyme inhibitor > DG00338  Quinapril
  Drug groups > Cardiovascular agent > DG03231  Antihypertensive > DG01501  Angiotensin-converting enzyme inhibitor > DG00338  Quinapril
  Drug classes > Cardiovascular agent > DG01501  Angiotensin-converting enzyme inhibitor
  Drug classes > Cardiovascular agent > DG03231  Antihypertensive
  Target-based classification of drugs > Peptidases and inhibitors > Metallo peptidases > Family M2 > ACE (CD143)
  Drugs listed in the Japanese Pharmacopoeia > Chemicals

[Comment]
  Active form of prodrug: Quinaprilat
  Same as: C07340
  ATC code: C09AA06
  Chemical structure group: DG00338
  Product (DG00338): D00459<US>
  Product (mixture): D10278<US>

[Cross-references]
  CAS: 82586-55-8
  PubChem: 7847525
  LigandBox: D00459
  NIKKAJI: J400.159A
